Propanoate metabolism

ModelSEED model template for human. Each reaction is followed by the functional roles that bring it into a model.

H+ + Malonyl-CoA <=> CO2 + Acetyl-CoA (rxn00174; conditional)
Acetyl-CoA + Malonate <=> Acetate + Malonyl-CoA (rxn00534; conditional)
Acetate + Acetoacetyl-CoA <=> Acetyl-CoA + Acetoacetate (rxn00990; conditional)
  requires: Acetyl-CoA:acetoacetyl-CoA transferase, alpha subunit (EC 2.8.3.8) AND Acetyl-CoA:acetoacetyl-CoA transferase, beta subunit (EC 2.8.3.8)
H+ + Acetoacetate <=> CO2 + Acetone (rxn00995; conditional)
NADPH + H+ + Acetone <=> NADP + 2-Propanol (rxn01130; conditional)
  requires: isopropanol dehydrogenase (NADP+) (EC 1.1.1.80)
ATP + CoA + Succinate <=> ADP + Phosphate + Succinyl-CoA (rxn00285; conditional)
  requires: Succinyl-CoA ligase [ADP-forming] alpha chain (EC 6.2.1.5) AND Succinyl-CoA ligase [ADP-forming] beta chain (EC 6.2.1.5)
CoA + Succinate + GTP <=> Phosphate + GDP + Succinyl-CoA (rxn00306; conditional)
  requires: Succinyl-CoA ligase [GDP-forming] beta chain (EC 6.2.1.4) OR Succinyl-CoA ligase [GDP-forming] alpha chain (EC 6.2.1.4)
Methylisocitrate <=> Pyruvate + Succinate (rxn00289; conditional)
  requires: Methylisocitrate lyase (EC 4.1.3.30)
Pyruvate + Malonyl-CoA <=> Acetyl-CoA + Oxaloacetate (rxn00258; conditional)
H2O + Oxaloacetate + Propionyl-CoA => CoA + H+ + 2-Methylcitrate (rxn00679; conditional)
  requires: 2-methylcitrate synthase (EC 2.3.3.5)
Phosphate + Propionyl-CoA <=> CoA + Propionyl phosphate (rxn00670; conditional)
  requires: Phosphate acetyltransferase (EC 2.3.1.8)
ATP + Propionate <=> ADP + Propionyl phosphate (rxn00985; conditional)
  requires: Acetate kinase (EC 2.7.2.1) OR Propionate kinase (EC 2.7.2.15) OR Propionate kinase, propanediol utilization (EC 2.7.2.1) OR propionate kinase (EC 2.7.2.15)
H+ + D-methylmalonyl-CoA => CO2 + Propionyl-CoA (rxn00672; conditional)
  requires: Methylmalonyl-CoA decarboxylase, beta chain (EC 4.1.1.41) OR Methylmalonyl-CoA decarboxylase (EC 4.1.1.41) OR Methylmalonyl-CoA decarboxylase, alpha chain (EC 4.1.1.41)
ATP + CoA + Propionate <=> ADP + Phosphate + Propionyl-CoA (rxn00669; conditional)
  requires: (Acetyl-coenzyme A synthetase (EC 6.2.1.1) AND Propionate--CoA ligase (EC 6.2.1.17)) OR (Acetyl-CoA synthetase (ADP-forming) alpha chain (EC 6.2.1.13) AND Acetyl-CoA synthetase (ADP-forming) beta chain (EC 6.2.1.13))
Pyruvate + D-methylmalonyl-CoA <=> Oxaloacetate + Propionyl-CoA (rxn00678; conditional)
Propionate + Lactoyl-CoA <=> Propionyl-CoA + L-Lactate (rxn01056; conditional)
CoA + 2-Oxobutyrate <=> Formate + Propionyl-CoA (rxn04794; conditional)
  requires: Pyruvate formate-lyase (EC 2.3.1.54) OR 2-ketobutyrate formate-lyase (EC 2.3.1.-)
NAD + CoA + Propanal <=> NADH + H+ + Propionyl-CoA (rxn09944; conditional)
  requires: CoA-acylating propionaldehyde dehydrogenase
CoA + Propionyladenylate => AMP + H+ + Propionyl-CoA (rxn00675; conditional)
  requires: Acetyl-coenzyme A synthetase (EC 6.2.1.1)
H2O + 1-Aminocyclopropane-1-carboxylate <=> NH3 + 2-Oxobutyrate (rxn00738; conditional)
NAD + 2-Hydroxybutyrate <=> NADH + H+ + 2-Oxobutyrate (rxn00741; conditional)
  requires: L-lactate dehydrogenase (EC 1.1.1.27)
Glycerone-phosphate => Phosphate + 2-Oxopropanal (rxn00748; conditional)
  requires: Methylglyoxal synthase (EC 4.2.3.3)
NADPH + H+ + 2-Oxopropanal <=> NADP + Acetol (rxn01832; gapfilling)
NADH + H+ + 2-Oxopropanal <=> NAD + Acetol (rxn26144; gapfilling)
PPi + Propionyladenylate => ATP + H+ + Propionate (rxn00986; conditional)
  requires: Acetyl-coenzyme A synthetase (EC 6.2.1.1)
NAD + 1,2-Propanediol <=> NADH + H+ + L-Lactaldehyde (rxn01615; conditional)
  requires: Lactaldehyde reductase (EC 1.1.1.77) OR lactaldehyde reductase (EC 1.1.1.77)
NAD + L-Lactaldehyde <=> NADH + H+ + 2-Oxopropanal (rxn15341; gapfilling)
1,2-Propanediol => H2O + Propanal (rxn01709; conditional)
  requires: Propanediol dehydratase large subunit (EC 4.2.1.28) OR Propanediol dehydratase small subunit (EC 4.2.1.28) OR Propanediol dehydratase medium subunit (EC 4.2.1.28)
NADH + H+ + Propanal <=> NAD + Optal (rxn01710; conditional)
  requires: 1,3-propanediol dehydrogenase (EC 1.1.1.202)
H2O + D-methylmalonyl-CoA <=> CoA + H+ + Methylmalonate (rxn01995; conditional)
Lactoyl-CoA <=> H2O + Acrylyl-CoA (rxn02123; conditional)
beta-Alanyl-CoA <=> NH3 + Acrylyl-CoA (rxn02182; conditional)
3-Hydroxypropanoyl-CoA <=> H2O + Acrylyl-CoA (rxn02181; conditional)
  requires: Enoyl-CoA hydratase (EC 4.2.1.17)
NAD + CoA + 3-Oxo-2-methylpropanoate <=> NADH + H+ + L-methylmalonyl-CoA (rxn02424; conditional)
2-Methylcitrate <=> H2O + cis-2-Methylaconitate (rxn03060; conditional)
  requires: 2-methylcitrate dehydratase (EC 4.2.1.79) OR 2-methylcitrate dehydratase FeS dependent (EC 4.2.1.79)
Methylisocitrate <=> H2O + cis-2-Methylaconitate (rxn03061; conditional)
  requires: 2-methylisocitrate dehydratase (EC 4.2.1.99)
NADPH + H+ + 3-Oxopropionyl-CoA <=> NADP + 3-Hydroxypropanoyl-CoA (rxn03368; gapfilling)
CoA + H+ + Hydracrylic acid <=> H2O + 3-Hydroxypropanoyl-CoA (rxn02261; conditional)
  requires: 3-hydroxyisobutyryl-CoA hydrolase (EC 3.1.2.4)
NAD + Hydracrylic acid <=> NADH + H+ + 3-Oxopropanoate (rxn01174; conditional)
  requires: 3-hydroxypropionate dehydrogenase (EC 1.1.1.59)
NAD + CoA + 3-Oxopropanoate <=> NADH + CO2 + Acetyl-CoA (rxn00501; conditional)
  requires: Methylmalonate-semialdehyde dehydrogenase [inositol] (EC 1.2.1.27) OR Methylmalonate-semialdehyde dehydrogenase (EC 1.2.1.27)
NADP + CoA + 3-Oxopropanoate <=> NADPH + CO2 + Acetyl-CoA (rxn00502; conditional)
(R)-1,2-Propanediol => H2O + Propanal (rxn15324; gapfilling)
(S)-Propane-1,2-diol => H2O + Propanal (rxn15325; gapfilling)
NADP + CoA + 3-Oxopropanoate <=> NADPH + H+ + Malonyl-CoA (rxn00532; conditional)
L-Alanine + 3-Oxopropanoate <=> Pyruvate + beta-Alanine (rxn00656; conditional)
  requires: Omega-amino acid--pyruvate aminotransferase (EC 2.6.1.18)
2-Oxoglutarate + beta-Alanine <=> L-Glutamate + 3-Oxopropanoate (rxn00657; conditional)
3-Oxopropanoate <=> H2O + Propynoate (rxn01177; conditional)